D-xylose(out) + 2 Na(+)(out) = D-xylose(in) + 2 Na(+)(in)
Rhea reaction RHEA:73367

Left side:
- D-xylose [D-xylopyranose] (outside): CHEBI:53455; formula C5H10O5, charge 0; SMILES OC1OC[C@@H](O)[C@H](O)[C@H]1O
- 2 x Na(+) [sodium(1+)] (outside): CHEBI:29101; formula Na, charge 1; SMILES [Na+]
Right side:
- D-xylose [D-xylopyranose] (inside): CHEBI:53455; formula C5H10O5, charge 0; SMILES OC1OC[C@@H](O)[C@H](O)[C@H]1O
- 2 x Na(+) [sodium(1+)] (inside): CHEBI:29101; formula Na, charge 1; SMILES [Na+]
Reaction SMILES (left to right): OC1OC[C@@H](O)[C@H](O)[C@H]1O.[Na+].[Na+]>>OC1OC[C@@H](O)[C@H](O)[C@H]1O.[Na+].[Na+]
Status: approved, transport across a membrane, chemically balanced.

Enzymes curated in Swiss-Prot (6 proteins, 6 organisms):
- Oryctolagus cuniculus (Rabbit): SLC5A11, Sodium/myo-inositol cotransporter 2 (Q28728; experimental; PMID:12133831)
- Bos taurus (Bovine): SLC5A11, Sodium/myo-inositol cotransporter 2 (Q3ZC26; by similarity)
- Homo sapiens (Human): SLC5A11, Sodium/myo-inositol cotransporter 2 (Q8WWX8; by similarity)
- Mus musculus (Mouse): Slc5a11, Sodium/myo-inositol cotransporter 2 (Q8K0E3; by similarity)
- Rattus norvegicus (Rat): Slc5a11, Sodium/myo-inositol cotransporter 2 (Q9Z1F2; by similarity)
- Sus scrofa (Pig): SLC5A11, Sodium/myo-inositol cotransporter 2 (A8I1B9; by similarity)

Literature: PMID:12133831
